Listeria monocytogenes 10403S: enzymatic reactions outside pathways, EC 2.6

Source: 10403s_RastCyc

Reactions:
- an aromatic amino acid + 2-oxoglutarate <=> an aromatic oxo-acid + L-glutamate (EC 2.6.1.57; 2.6.1.57-RXN)
   enzyme: FIG001532: Biosynthetic Aromatic amino acid aminotransferase beta (EC 2.6.1.57) @ Histidinol-phosphate aminotransferase (EC 2.6.1.9), encoded by LMRG_01072
- 3-sulfinoalanine + 2-oxoglutarate <=> L-glutamate + 3-sulfinyl-pyruvate (EC 2.6.1; 3-SULFINOALANINE-AMINOTRANSFERASE-RXN)
   enzyme: Aspartate aminotransferase (EC 2.6.1.1), encoded by LMRG_01579, LMRG_01044
- 2-oxoglutarate + D-alanine <=> D-glutamate + pyruvate (EC 2.6.1.21; D-ALANINE-AMINOTRANSFERASE-RXN)
   enzyme: D-alanine aminotransferase (EC 2.6.1.21), encoded by LMRG_01347
- L-phenylalanine + 2-oxoglutarate <=> 2-oxo-3-phenylpropanoate + L-glutamate (EC 2.6.1.1; RXN-10814)
   enzyme: Aspartate aminotransferase (EC 2.6.1.1), encoded by LMRG_01579, LMRG_01044
